Tetrathionate Reduction (MetaCyc pathway class)

ModelSEED biochemistry holds 6 reactions in this class.

Broader classes: Sulfur Compound Metabolism; Inorganic Nutrient Metabolism; Degradation/Utilization/Assimilation

Pathways whose reactions all fall in this class (4):
- superpathway of tetrathionate reduction (Salmonella typhimurium) (5 reactions)
- tetrathionate reduction I (to thiosulfate) (2 reactions)
- tetrathionate reductiuon II (to trithionate) (1 reactions)
- thiosulfate disproportionation III (quinone) (1 reactions)